Organism: Escherichia coli (strain K12 / MC4100 / BW2952)

Member: N-acetylmuramic acid 6-phosphate etherase, gene murQ (BWG_2190), UniProt C4ZVV9, EC 4.2.1.126
  N-acetyl-D-muramate 6-phosphate + H2O = N-acetyl-D-glucosamine 6-phosphate + (R)-lactate [RHEA:26410]
  Function: Specifically catalyzes the cleavage of the D-lactyl ether substituent of MurNAc 6-phosphate, producing GlcNAc 6-phosphate and D-lactate. Together with AnmK, is also required for the utilization of anhydro-N-acetylmuramic acid (anhMurNAc) either imported from the medium or derived from its own cell wall murein, and thus plays a role in cell wall recycling.
  Evidence for the pathway: by sequence model
Regulator: HTH-type transcriptional regulator MurR, gene murR (BWG_2189), UniProt C4ZVV8
  Function: Represses the expression of the murPQ operon involved in the uptake and degradation of N-acetylmuramic acid (MurNAc). Binds to two adjacent inverted repeats within the operator region. MurNAc 6-phosphate, the substrate of MurQ, is the specific inducer that weakens binding of MurR to the operator.

Pathway: N-acetylmuramate degradation (amino-sugar metabolism) in Escherichia coli (strain K12 / MC4100 / BW2952).
